Eukaryotic sulfide quinone oxidoreductase (Sulfide quinone reductase-like (Yeast), sqor, UniProt Q566N7)

Organism: not recorded

Reactions catalysed:
Hydrogen sulfide + Glutathione + Quinone => S-Sulfanylglutathione + Hydroquinone